MNXR198795: reaction in the MetaNetX namespace

Reaction: FMN (MNXM1364148) + O2 (MNXM735438) = 8-demethyl-8-formylriboflavin 5'-phosphate (MNXM1364564) + H2O (WATER)
Mass and charge balanced.
Compounds:
- FMN (MNXM1364148; chebi:58210), C17H18N4O9P, charge -3, SMILES CC1=C(C)C=C2C(=C1)N=C1C(=O)[N-]C(=O)N=C1N2C[C@H](O)[C@H](O)[C@H](O)COP(=O)([O-])[O-]
- O2 (MNXM735438; chebi:15379), O2, charge 0, SMILES O=O
- 8-demethyl-8-formylriboflavin 5'-phosphate (MNXM1364564; chebi:139570), C17H16N4O10P, charge -3, SMILES CC1=CC2=C(C=C1C=O)N(C[C@H](O)[C@H](O)[C@H](O)COP(=O)([O-])[O-])C1=NC(=O)[N-]C(=O)C1=N2
- H2O (WATER; mnx:WATER), H2O, charge 0, SMILES [H]O[H]

The same reaction in each source database:
- MetaCyc RXN-18509: FMN + dioxygen => 8-demethyl-8-formylriboflavin 5'-phosphate + H2O
- Rhea 56172: FMN + O2 = 8-demethyl-8-formylriboflavin 5'-phosphate + H2O
